# C1b-C1c:*-C6a:C5a+R-C1c+R; C5a-C1c:*-*:C1b+C6a+O5a-C1c+C6a+O1a
KEGG reaction class RC02342 (atom-type changes at the reaction centre, the different atoms and the matched atoms)

## Substrate-product pairs
* 3-Alkylmalic acid / Aliphatic oxo acid

## Reactions
* 3-Alkylmalic acid <=> Aliphatic oxo acid + CO2 (R08682)
